Ortholog: alpha-tocopherol transfer protein-like
KEGG ortholog K28050
Symbol: TTPAL

Functional classification
- KEGG Orthology (KO) > Not Included in Pathway or Brite > Unclassified: signaling and cellular processes > Signaling proteins

Genes in model organisms
- Homo sapiens (human): TTPAL
- Mus musculus (house mouse): Ttpal
- Drosophila melanogaster (fruit fly): CG10026, CG10237, CG12926, CG2663, CG33514, CG33966, CG5973
- Rattus norvegicus (rat): Ttpal
- Danio rerio (zebrafish): ttpal

References
- Liu W et al. TTPAL promotes gastric tumorigenesis by directly targeting NNMT to activate PI3K/AKT signaling. Oncogene 40:6666-6679 (2021) doi:10.1038/s41388-021-01838-x
